L-ornithine degradation I (L-proline biosynthesis) (MetaCyc pathway; reactions matched in BKMS-react)

1. L-ornithine = L-proline + NH3
   enzyme: ornithine cyclodeaminase (EC 4.3.1.12)
   note: natural substrates
   ids: KEGG R00671; MetaCyc ORNITHINE-CYCLODEAMINASE-RXN; SABIO-RK 1051; BRENDA BR3424
Gene names in square brackets are Swiss-Prot proteins with that EC number.